# beta-Terpinyl acetate
KEGG compound C12301
Also called: Cyclohexanol, 1-methyl-4-(1-methylethenyl)-, 1-acetate

[Properties]
  Formula: C12H20O2
  Exact mass: 196.1463
  Mol weight: 196.29

[Classification]
  Lipids > PR  Prenol lipids > PR01 Isoprenoids > PR0102 C10 isoprenoids (monoterpenes) > PR010209 Menthane monoterpenoids
  Phytochemical compounds > Terpenoids > Monoterpenoids (C10) > Cyclic monoterpenes

[Cross-references]
  CAS: 10198-23-9
  PubChem: 582692
  LIPIDMAPS: LMPR0102090046
  NIKKAJI: J629G
